Organism: Homo sapiens

Regulation collected from pathway and interaction resources:
- SRC (Proto-oncogene tyrosine-protein kinase Src) inhibits (majority of sources) or activates [this gene product] [BEL-Large-Corpus, CancerCellMap, Cui2007, HPRD, HPRD-phos, NetPath, PhosphoPoint, PhosphoSite, SIGNOR, Sparser, Wang, dbPTM, iPTMnet, phosphoELM; PMID 15504032, 12091389, 18669648, 20068231, 18081315, 20455999, 22819829, 15212693, 23826261, 17081983]
- INS (Insulin) activates [this gene product] [REACH, Sparser, Wang; PMID 19778377, 20455999, 22229094, 25667086]
- RASA1 (Ras GTPase-activating protein 1) activates [this gene product] [CancerCellMap, Cui2007, HPRD, NetPath, SignaLink3, Wang; PMID 15504032, 12091389, 23331499]
- CSNK2A1 (Casein kinase II subunit alpha) activates [this gene product] [HPRD, PhosphoSite, SIGNOR, iPTMnet, phosphoELM; PMID 12743374, 16527823]
- Signalling regulators without a cited paper, each activates [this gene product]: POFUT1 [Cui2007, Wang]; PRNP [KEGG-MEDICUS]
- ESR1 (Estrogen receptor) induces transcription of [this gene product] [DoRothEA-A, GEREDB, HTRIdb, PAZAR, RegNetwork, TRED, DoRothEA confidence A; PMID 12138116, 12711000, 18414489]
- AR (Androgen receptor) regulates transcription of [this gene product] [HTRIdb; PMID 20610535]
- hsa-miR-199a* targets the mRNA of [this gene product] [miRTarBase; PMID 21807947]
- Phosphorylation at Tyr19 by SRC [BEL-Large-Corpus, HPRD, KEA, PhosphoSite, SIGNOR, Sparser, dbPTM, phosphoELM; PMID 12091389, 18669648, 20068231, 15504032, 15212693, 23826261, 17081983]
- Phosphorylation at Ser23 by CSNK2A1 [HPRD, PhosphoSite, SIGNOR, phosphoELM; PMID 12743374]
- Phosphorylation at Tyr27 by SRC [SIGNOR, dbPTM; PMID 15504032, 17081983]
- Phosphorylation at Ser36 by CSNK2A1 [HPRD, PhosphoSite, SIGNOR, phosphoELM; PMID 12743374]
- Binding partners, no direction known: CAV1 [BioGRID, HINT, HPRD, IntAct, SPIKE; PMID 12414992, 18081315, 10212252, 24013648, 33961781, 9361015, 16189514]; EGFR [HINT, HPRD, InnateDB, IntAct, Lit-BM-17, SPIKE; PMID 15273741, 16799092, 24658140, 25402006, 31980649, 17145710]; FLOT2 [HPRD, SPIKE; PMID 10212252, 16189514]; GOLGB1 [HPRD, SPIKE; PMID 16169070]; NCK1 [CancerCellMap, Cui2007, HPRD, NetPath, SPIKE, Wang; PMID 15504032, 12091389, 16189514]

Intercellular roles and location: intracellular, peripheral, plasma membrane, transmembrane, transmembrane predicted
NetPath pathways: Epidermal growth factor receptor (EGFR)
SignaLink pathways: Receptor tyrosine kinase

Target: CAV2
Identifier: P51636
Protein name: Caveolin-2